Organism: Homo sapiens
Source: UniProt family, family

Members (10):
IGF1, IGF2, INS, INSL3, INSL4, INSL5, INSL6, RLN1, RLN2, RLN3

Category: Insulin